Candidate Homo sapiens genes, from OCR of the figure and alias matching: LINC00632, CDR1-AS, UBE2A, PSMA1, PSMA2, PSMA3, PSMA4, PSMA5, PSMA6, PSMA7, PSMA8, PSMB1, PSMB10, PSMB2, PSMB3, PSMB4, PSMB5, PSMB6, PSMB7, PSMB8, PSMB9, PSMC1, PSMC2, PSMC3, PSMC4, PSMC5, PSMC6, PSMD1, PSMD10, PSMD11, PSMD12, PSMD13, PSMD14, PSMD2, PSMD3, PSMD4, PSMD5, PSMD6, PSMD7, PSMD8, PSMD9, PSME1, PSME2, PSME3, PSMF1, SEM1, USP5, ATP8A2, APRT, MFAP1

Caption: Highly schematicized illustration of deficits in the ubiquitination signaling pathway in AD that normally clears waste molecules (such as amyloid peptides) from the brain’s extracellular space: initially, a UBE1 enzyme activates, in an ATP-dependent manner, the 76 amino acid ubiquitin molecule by forming a high-energy thioester bond with ubiquitin; this E1-ubiqutin (UBE1) complex is next transferred to the ubiquitin conjugating enzyme (UBE2A); a ubiquitin ligase (UBE3) next positions the target substrate near the UBE2A enzyme allowing for the sequential transfer of ubiquitin; once a chain of four or more ubiquitin molecules is placed onto the substrate protein, the molecule is then targeted for proteolysis and degradation by the 26S proteasome; large and self-aggregating proteinaceous species (such as amyloids) once formed may be more difficult to ubiquitinate, sequester, and degrade []; a ciRS-7-driven miRNA-7-mediated lack of UBE2A near the center of this pathway would impair the trafficking of amyloid peptides and other neurotoxic end-stage molecules to the 26S proteasome complex [,,,,,]; note that in sporadic AD ciRS-7 is down-regulated () and ambient miRNA-7 is elevated, resulting in the down-regulation of UBE2A expression and an impairment at the UBE2A-ub stage (red rectangle) in the normal ubiquitination of end-stage molecules; this eventually leads to dysfunction and deficiency in the 26S proteasome system (downward wavy arrow at right).
Paper: Deficiency in the Ubiquitin Conjugating Enzyme UBE2A in Alzheimer’s Disease (AD) is Linked to Deficits in a Natural Circular miRNA-7 Sponge (circRNA; ciRS-7). Yuhai Zhao, et al. Genes (Basel). 2016 Dec;7(12):116. PMC5192492, F3
Pathway figure: Deficiency in the Ubiquitin Conjugating Enzyme UBE2A in Alzheimer’s Disease (AD) is Linked to Deficits in a Natural Circular miRNA-7 Sponge (circRNA; ciRS-7)
